Reaction: UDPglucuronate:luteolin 7-O-glucuronosyltransferase
KEGG reaction R03589

Equation:
UDP-glucuronate + Luteolin <=> UDP + Luteolin 7-O-glucuronide

Compounds:
  UDP (C00015, C9H14N2O12P2)
  UDP-glucuronate (C00167, C15H22N2O18P2)
  Luteolin (C01514, C15H10O6)
  Luteolin 7-O-glucuronide (C03515, C21H18O12)

Substrate-product pairs:
  UDP / UDP-glucuronate (RC00005)
  Luteolin / Luteolin 7-O-glucuronide (RC00171)

Pathways:
  Flavone and flavonol biosynthesis (map00944)

Enzymes:
  luteolin 7-O-glucuronosyltransferase (EC 2.4.1.189)

Comment:
  luteolin 7-O-glucuronosyltransferase

Cross-references:
  RHEA: 10571
